A human signalling or metabolic network element (an asterisk marks a variant)

## Definition
Myosin_thick_filament == MYOM == (OBSCN,ENO,MURF,CAPN,CFL2)

## Steps
1. Myosin_thick_filament forms a complex with MYOM (MYOM1, MYOM2, MYOM3).
2. MYOM forms a complex with (OBSCN,ENO,MURF,CAPN,CFL2) ((OBSCN, (ENO1, ENO3), (TRIM63, TRIM55, TRIM54), (CAPN1, CAPN2, CAPN3), CFL2)).

## Genes
* MYOM1; myomesin 1 (GeneID 8736)
* MYOM2; myomesin 2 (GeneID 9172)
* MYOM3; myomesin 3 (GeneID 127294)
* OBSCN; obscurin, cytoskeletal calmodulin and titin-interacting RhoGEF (GeneID 84033)
* ENO1; enolase 1 (GeneID 2023)
* ENO3; enolase 3 (GeneID 2027)
* TRIM63; tripartite motif containing 63 (GeneID 84676)
* TRIM55; tripartite motif containing 55 (GeneID 84675)
* TRIM54; tripartite motif containing 54 (GeneID 57159)
* CAPN1; calpain 1 (GeneID 823)
* CAPN2; calpain 2 (GeneID 824)
* CAPN3; calpain 3 (GeneID 825)
* CFL2; cofilin 2 (GeneID 1073)

Name of this network: Sarcomere, M-band
KEGG network element N01821, Homo sapiens
Type: Reference

## Network maps
* Cytoskeleton in muscle cells (nt06539)

## Pathways
* Cytoskeleton in muscle cells (hsa04820)

## References
* Henderson CA et al. Overview of the Muscle Cytoskeleton. Compr Physiol 7:891-944 (2017) doi:10.1002/cphy.c160033
